MNXR205403: reaction in the MetaNetX namespace

Reaction: (S)-carnitine (MNXM1105736) [side 1] + O-eicosanoyl-(R)-carnitine (MNXM1364041) [side 2] = (S)-carnitine (MNXM1105736) [side 2] + O-eicosanoyl-(R)-carnitine (MNXM1364041) [side 1]
Mass and charge balanced. Transport between compartments.
Compounds:
- (S)-carnitine (MNXM1105736; chebi:11060), C7H15NO3, charge 0, SMILES C[N+](C)(C)C[C@@H](O)CC(=O)[O-]
- O-eicosanoyl-(R)-carnitine (MNXM1364041; chebi:84645), C27H53NO4, charge 0, SMILES CCCCCCCCCCCCCCCCCCCC(=O)O[C@H](CC(=O)[O-])C[N+](C)(C)C

The same reaction in each source database:
- VMH HMR_2679: L-Carnitine [cytosol] + arachidyl carnitine [mitochondrion] => L-Carnitine [mitochondrion] + arachidyl carnitine [cytosol]
- VMH HMR_2837: L-Carnitine [cytosol] + arachidyl carnitine [endoplasmic reticulum] => arachidyl carnitine [cytosol] + L-Carnitine [endoplasmic reticulum]
